Selenocysteinyl-tRNA(Sec) biosynthesis in Helicobacter pylori (strain ATCC 700392 / 26695) (Campylobacter pylori)

Class: Aminoacyl-tRNA biosynthesis

Sub-pathway: L-seryl-tRNA(Sec) from L-serine and tRNA(Sec)
Step 1 of 1: Serine--tRNA ligase, gene serS (HP_1480), UniProt P56458, EC 6.1.1.11
  tRNA(Ser) + L-serine + ATP = L-seryl-tRNA(Ser) + AMP + diphosphate + H(+) [RHEA:12292]
  tRNA(Sec) + L-serine + ATP = L-seryl-tRNA(Sec) + AMP + diphosphate + H(+) [RHEA:42580]
  Location: Cytoplasm
  Evidence for the pathway: by sequence model

Sub-pathway: selenocysteinyl-tRNA(Sec) from L-seryl-tRNA(Sec) (bacterial route)
Step 1 of 1: L-seryl-tRNA(Sec) selenium transferase, gene selA (HP_1513), UniProt O26043, EC 2.9.1.1
  L-seryl-tRNA(Sec) + selenophosphate + H(+) = L-selenocysteinyl-tRNA(Sec) + phosphate [RHEA:22728]
  Cofactors: pyridoxal 5'-phosphate
  Location: Cytoplasm
  Evidence for the pathway: by sequence model
